L-isoleucine biosynthesis in Staphylococcus saprophyticus subsp. saprophyticus (strain ATCC 15305 / DSM 20229 / NCIMB 8711 / NCTC 7292 / S-41)

Class: Amino-acid biosynthesis

Sub-pathway: 2-oxobutanoate from L-threonine
Step 1 of 1: L-threonine dehydratase biosynthetic IlvA, gene ilvA (SSP0817), UniProt Q49Z16, EC 4.3.1.19
  L-threonine = 2-oxobutanoate + NH4(+) [RHEA:22108]
  Cofactors: pyridoxal 5'-phosphate
  Function: Catalyzes the anaerobic formation of alpha-ketobutyrate and ammonia from threonine in a two-step reaction. The first step involved a dehydration of threonine and a production of enamine intermediates (aminocrotonate), which tautomerizes to its imine form (iminobutyrate). Both intermediates are unstable and short-lived. The second step is the nonenzymatic hydrolysis of the enamine/imine intermediates to form 2-ketobutyrate and free ammonia. In the low water environment of the cell, the second step is accelerated by RidA (By similarity).

Sub-pathway: L-isoleucine from 2-oxobutanoate
Step 2 of 4: Ketol-acid reductoisomerase (NADP(+)), gene ilvC (SSP0822), UniProt Q49Z11, EC 1.1.1.86
  (2R)-2,3-dihydroxy-3-methylbutanoate + NADP(+) = (2S)-2-acetolactate + NADPH + H(+) [RHEA:22068]
  (2R,3R)-2,3-dihydroxy-3-methylpentanoate + NADP(+) = (S)-2-ethyl-2-hydroxy-3-oxobutanoate + NADPH + H(+) [RHEA:13493]
  Cofactors: Mg(2+)
  Function: Involved in the biosynthesis of branched-chain amino acids (BCAA). Catalyzes an alkyl-migration followed by a ketol-acid reduction of (S)-2-acetolactate (S2AL) to yield (R)-2,3-dihydroxy-isovalerate. In the isomerase reaction, S2AL is rearranged via a Mg-dependent methyl migration to produce 3-hydroxy-3-methyl-2-ketobutyrate (HMKB). In the reductase reaction, this 2-ketoacid undergoes a metal-dependent reduction by NADPH to yield (R)-2,3-dihydroxy-isovalerate.
  Evidence for the pathway: by sequence model
Step 3 of 4: Dihydroxy-acid dehydratase 1, gene ilvD1 (SSP0825), UniProt Q49Z08, EC 4.2.1.9
  (2R)-2,3-dihydroxy-3-methylbutanoate => 3-methyl-2-oxobutanoate + H2O [RHEA:24809]
  (2R,3R)-2,3-dihydroxy-3-methylpentanoate => (S)-3-methyl-2-oxopentanoate + H2O [RHEA:27694]
  Cofactors: [2Fe-2S] cluster, Mg(2+)
  Function: Functions in the biosynthesis of branched-chain amino acids. Catalyzes the dehydration of (2R,3R)-2,3-dihydroxy-3-methylpentanoate (2,3-dihydroxy-3-methylvalerate) into 2-oxo-3-methylpentanoate (2-oxo-3-methylvalerate) and of (2R)-2,3-dihydroxy-3-methylbutanoate (2,3-dihydroxyisovalerate) into 2-oxo-3-methylbutanoate (2-oxoisovalerate), the penultimate precursor to L-isoleucine and L-valine, respectively.
  Evidence for the pathway: by sequence model
Step 3 of 4: Dihydroxy-acid dehydratase 2, gene ilvD2 (SSP2293), UniProt Q49UX2, EC 4.2.1.9
  (2R)-2,3-dihydroxy-3-methylbutanoate => 3-methyl-2-oxobutanoate + H2O [RHEA:24809]
  (2R,3R)-2,3-dihydroxy-3-methylpentanoate => (S)-3-methyl-2-oxopentanoate + H2O [RHEA:27694]
  Cofactors: [2Fe-2S] cluster, Mg(2+)
  Evidence for the pathway: by sequence model
